Complex: ITGA4-ITGB1-CD81 complex
Species: Homo sapiens
Database: CORUM
Synonyms: integrin complex
Functions: cell adhesion
Purification: coimmunoprecipitation
Reference: PMID 10229664

Subunits (3):
- ITGB1 (integrin subunit beta 1): Integrin beta-1
- ITGA4 (integrin subunit alpha 4): Integrin alpha-4
- CD81 (CD81 molecule): CD81 antigen
